DIPK2A (chromosome 3 open reading frame 58)
Signalling relations curated in SPIKE. Organism: Homo sapiens.

Interacts with: PRKAB1 (IP) [PMID 17353931]